Pathway figure: Enzymatic conversion of cytosine to 5-hydroxymethylcytosine
Paper: Year-in-Review of Lung Cancer. Ji Woong Son. Tuberc Respir Dis (Seoul). 2012 Sep;73(3):137-142. PMC3492398, F2
Possible Homo sapiens genes, matched automatically to the figure's text: DNMT1

Caption: Enzymatic conversion of cytosine to 5-hydroxymethylcytosine. DNA methyltransferases (DNMTs) convert cytosine to 5-methylcytosine. 5-hydroxymethylcytosine be converted to 5-hydroxymethylcytosine in an enzymatic process involving members of the ten-eleven translocation (TET) protein family. 5-hydroxymethylcytosine could be converted to cytosine through a passive demethylation or an active demethylation pathway.
